MNXR207189: reaction in the MetaNetX namespace

Reaction: L-alanine (MNXM1105732) [side 1] + L-citrulline (MNXM1582139) [side 2] + Na(+) (MNXM27) [side 1] = L-alanine (MNXM1105732) [side 2] + L-citrulline (MNXM1582139) [side 1] + Na(+) (MNXM27) [side 2]
Mass and charge balanced. Transport between compartments.
Compounds:
- L-alanine (MNXM1105732; chebi:57972), C3H7NO2, charge 0, SMILES C[C@H]([NH3+])C(=O)[O-]
- L-citrulline (MNXM1582139; vmhM:citr_L), C6H13N3O3, charge 0, SMILES NC(=O)NCCC[C@H]([NH3+])C(=O)[O-]
- Na(+) (MNXM27; chebi:29101), Na, charge 1, SMILES [Na+]

The same reaction in each source database:
- VMH r1921: Sodium [extracellular] + L-alanine [extracellular] + L-citrulline [cytosol] => Sodium [cytosol] + L-alanine [cytosol] + L-citrulline [extracellular]
